Organism: Rattus norvegicus

Receptors in cell-cell communication lists:
1. Gria4 (Glutamate receptor 4): listed by ConnectomeDB2025; PMID 17610819
2. Nptxr (Neuronal pentraxin receptor): listed by ConnectomeDB2025; PMID 9261167

Ligand: Nptx1
Protein name: Neuronal pentraxin-1